# hsa-miR-3149

Organism: Mus musculus
Source: miRTarBase
Content: experimentally tested microRNA to target interactions; genes are those of the organism named

Weak evidence from HITS-CLIP聽, PMID 24038734 (1):
Thbs1
